# Lomefloxacin Action Pathway (SMP0126921)

Organism: Haemophilus influenzae
Category: Metabolite Pathway / Drug Action

## Genes in the diagram
parC, parE

## Compounds and other labels in the diagram
Inhibition; Lomefloxacin; Magnesium

## Description
Lomefloxacin is a fluoroquinolone used to prevent and treat a wide variety of infections in the body. Lomefloxacin inhibits DNA gyrase (topoisomerase II) and topoisomerase IV. These proteins prevent supercoiling in bacterial DNA. The inhibition of DNA gyrase (topoisomerase II) and topoisomerase IV causes supercoiling of the bacterial DNA. This prevents DNA replication.

## References
PMID 29126136, PMID 17139284, PMID 11752352, PMID 16004377